(E)-2-penten-1-al (cpd23789) in ModelSEED biochemistry

formula C5H8O, charge 0, mass 84.0; SMILES CC/C=C/C=O; InChIKey DTCCTIQRPGSLPT-ONEGZZNKSA-N

Synonyms: (2E)-pent-2-enal; (E)-2-pentenal; (E)-3-ethyl-2-propenal; (E)-3-ethylacrolein; (E)-pent-2-en-1-al; (E)-pent-2-enal; 2-(E)-pentenal; trans-2-pentenal

MetaCyc CPD-13228; ChEBI 156100

Formed in:
- NAD + (E)-2-pentenol <=> NADH + H+ + (E)-2-penten-1-al (rxn35981, EC 1.1.1.71)
- NADP + methylbutenol <=> NADPH + H+ + (E)-2-penten-1-al (rxn35982, EC 1.1.1.71)
- NAD + methylbutenol <=> NADH + H+ + (E)-2-penten-1-al (rxn35983, EC 1.1.1.71)
- NADP + 1-Pentanol <=> NADPH + 3 H+ + (E)-2-penten-1-al (rxn35984, EC 1.1.1.71)
- NAD + 1-Pentanol <=> NADH + 3 H+ + (E)-2-penten-1-al (rxn35985, EC 1.1.1.71)
Consumed in:
- NADPH + H+ + (E)-2-penten-1-al <=> NADP + (E)-2-pentenol (rxn19091, EC 1.1.1.-)
- H2O + NADP + (E)-2-penten-1-al => NADPH + Valerate (rxn36481, EC 1.2.1.5)
- H2O + NAD + (E)-2-penten-1-al => NADH + Valerate (rxn36482, EC 1.2.1.5)